aspartate transaminase

Organism: Arabidopsis thaliana

Reactions catalysed:
L-Glutamic acid + Oxalacetic acid <=> L-Aspartic acid + Oxoglutaric acid
2-Oxo-3-phenylpropanoic acid (Mixture oxo and keto) + L-Glutamic acid <=> Oxoglutaric acid + L-Phenylalanine
L-Tyrosine + Oxoglutaric acid => 4-Hydroxyphenylpyruvic acid + L-Glutamic acid

Subunits:
Probable aminotransferase ACS12 (ACS12, UniProt Q8GYY0), 2 copies, EC 2.6.1.-. Probable aminotransferase. Does not have 1-aminocyclopropane-1-carboxylate synthase (ACS) activity, suggesting that it is not involved in ethylene biosynthesis.
Probable aminotransferase ACS10 (ACS10, UniProt Q9LQ10), EC 2.6.1.-. Probable aminotransferase. Does not have 1-aminocyclopropane-1-carboxylate synthase (ACS) activity, suggesting that it is not involved in ethylene biosynthesis.